MNXR104960: Thiosulfate Dehydrogenase menaquinone 8 periplasm

Reaction: 2 PMF (MNXM01) [side 1] + thiosulfate (MNXM1094289) [side 1] + Menaquinol 8 (MNXM1368769) [side 2] = 2 PMF (MNXM01) [side 2] + hydrogen sulfide (MNXM1366460) [side 1] + MK-8 (MNXM1370053) [side 2] + 2 H(+) (MNXM1) [side 1] + sulfite (MNXM726339) [side 1]
Mass and charge balanced. Transport between compartments.

The same reaction in each source database:
- BiGG TSULDHpp1 (Thiosulfate Dehydrogenase menaquinone 8 periplasm): 2 H+ [cytosol] + Menaquinone 8 [cytosol] + Hydrogen sulfide [periplasm] + Sulfite [periplasm] = Menaquinol 8 [cytosol] + 2 H+ [periplasm] + Thiosulfate [periplasm]
